maphosphamide
Homo sapiens, Comparative Toxicogenomics Database, MeSH C087936

Interactions in context:
- ALDH1A1 protein results in decreased susceptibility to maphosphamide (PMID 8562935)
- Disulfiram inhibits the reaction [ALDH1A1 protein results in decreased susceptibility to maphosphamide] (PMID 8562935)
